Pathway: L-histidine biosynthesis
Organism: Buchnera aphidicola subsp. Baizongia pistaciae (strain Bp)

Class: Amino-acid biosynthesis

Sub-pathway: L-histidine from 5-phospho-alpha-D-ribose 1-diphosphate
Step 1 of 9: ATP phosphoribosyltransferase, gene hisG (bbp_093), UniProt P59453, EC 2.4.2.17
  1-(5-phospho-beta-D-ribosyl)-ATP + diphosphate = 5-phospho-alpha-D-ribose 1-diphosphate + ATP [RHEA:18473]
  Cofactors: Mg(2+)
  Regulation: Feedback inhibited by histidine.
  Location: Cytoplasm
  Evidence for the pathway: by sequence model
Step 2 of 9: Histidine biosynthesis bifunctional protein HisIE, gene hisI (bbp_100), UniProt Q89AX6, EC 3.5.4.19, 3.6.1.31
  1-(5-phospho-beta-D-ribosyl)-ATP + H2O = 1-(5-phospho-beta-D-ribosyl)-5'-AMP + diphosphate + H(+) [RHEA:22828]
  1-(5-phospho-beta-D-ribosyl)-5'-AMP + H2O = 1-(5-phospho-beta-D-ribosyl)-5-[(5-phospho-beta-D-ribosylamino)methylideneamino]imidazole-4-carboxamide [RHEA:20049]
  Location: Cytoplasm
Step 3 of 9: Histidine biosynthesis bifunctional protein HisIE, gene hisI (bbp_100), UniProt Q89AX6, EC 3.5.4.19, 3.6.1.31
  1-(5-phospho-beta-D-ribosyl)-ATP + H2O = 1-(5-phospho-beta-D-ribosyl)-5'-AMP + diphosphate + H(+) [RHEA:22828]
  1-(5-phospho-beta-D-ribosyl)-5'-AMP + H2O = 1-(5-phospho-beta-D-ribosyl)-5-[(5-phospho-beta-D-ribosylamino)methylideneamino]imidazole-4-carboxamide [RHEA:20049]
  Location: Cytoplasm
Step 4 of 9: 1-(5-phosphoribosyl)-5-[(5-phosphoribosylamino)methylideneamino] imidazole-4-carboxamide isomerase, gene hisA (bbp_098), UniProt P59520, EC 5.3.1.16
  1-(5-phospho-beta-D-ribosyl)-5-[(5-phospho-beta-D-ribosylamino)methylideneamino]imidazole-4-carboxamide = 5-[(5-phospho-1-deoxy-D-ribulos-1-ylimino)methylamino]-1-(5-phospho-beta-D-ribosyl)imidazole-4-carboxamide [RHEA:15469]
  Location: Cytoplasm
  Evidence for the pathway: by sequence model
Step 5 of 9: Imidazole glycerol phosphate synthase subunit HisF, gene hisF (bbp_099), UniProt P59521, EC 4.3.2.10
  5-[(5-phospho-1-deoxy-D-ribulos-1-ylimino)methylamino]-1-(5-phospho-beta-D-ribosyl)imidazole-4-carboxamide + L-glutamine = D-erythro-1-(imidazol-4-yl)glycerol 3-phosphate + 5-amino-1-(5-phospho-beta-D-ribosyl)imidazole-4-carboxamide + L-glutamate + H(+) [RHEA:24793]
  Location: Cytoplasm
  Evidence for the pathway: by sequence model
Step 5 of 9: Imidazole glycerol phosphate synthase subunit HisH, gene hisH (bbp_097), UniProt P59501, EC 4.3.2.10, 3.5.1.2
  5-[(5-phospho-1-deoxy-D-ribulos-1-ylimino)methylamino]-1-(5-phospho-beta-D-ribosyl)imidazole-4-carboxamide + L-glutamine = D-erythro-1-(imidazol-4-yl)glycerol 3-phosphate + 5-amino-1-(5-phospho-beta-D-ribosyl)imidazole-4-carboxamide + L-glutamate + H(+) [RHEA:24793]
  L-glutamine + H2O = L-glutamate + NH4(+) [RHEA:15889]
  Location: Cytoplasm
  Function: IGPS catalyzes the conversion of PRFAR and glutamine to IGP, AICAR and glutamate. The HisH subunit catalyzes the hydrolysis of glutamine to glutamate and ammonia as part of the synthesis of IGP and AICAR. The resulting ammonia molecule is channeled to the active site of HisF.
  Evidence for the pathway: by sequence model
Step 6 of 9: Histidine biosynthesis bifunctional protein HisB, gene hisB (bbp_096), UniProt P59454, EC 3.1.3.15, 4.2.1.19
  D-erythro-1-(imidazol-4-yl)glycerol 3-phosphate = 3-(imidazol-4-yl)-2-oxopropyl phosphate + H2O [RHEA:11040]
  L-histidinol phosphate + H2O = L-histidinol + phosphate [RHEA:14465]
  Cofactors: Mg(2+), Zn(2+)
  Location: Cytoplasm
  Evidence for the pathway: by sequence model
Step 7 of 9: Histidinol-phosphate aminotransferase, gene hisC (bbp_095), UniProt Q89AX7, EC 2.6.1.9
  L-histidinol phosphate + 2-oxoglutarate = 3-(imidazol-4-yl)-2-oxopropyl phosphate + L-glutamate [RHEA:23744]
  Cofactors: pyridoxal 5'-phosphate
Step 8 of 9: Histidine biosynthesis bifunctional protein HisB, gene hisB (bbp_096), UniProt P59454, EC 3.1.3.15, 4.2.1.19
  D-erythro-1-(imidazol-4-yl)glycerol 3-phosphate = 3-(imidazol-4-yl)-2-oxopropyl phosphate + H2O [RHEA:11040]
  L-histidinol phosphate + H2O = L-histidinol + phosphate [RHEA:14465]
  Cofactors: Mg(2+), Zn(2+)
  Location: Cytoplasm
  Evidence for the pathway: by sequence model
Step 9 of 9: Histidinol dehydrogenase, gene hisD (bbp_094), UniProt P59398, EC 1.1.1.23
  L-histidinol + 2 NAD(+) + H2O = L-histidine + 2 NADH + 3 H(+) [RHEA:20641]
  Cofactors: Zn(2+)
  Function: Catalyzes the sequential NAD-dependent oxidations of L-histidinol to L-histidinaldehyde and then to L-histidine.
  Evidence for the pathway: by sequence model
